KCTD13 (potassium channel tetramerization domain containing 13)
Bos taurus, UbiBrowser, known E3 ligase substrates

E3 family: BTB_OTHER

Substrates (1):
- RHOA (ras homolog family member A): PMID 22199232
